# Amifostine
KEGG compound C06819

## Properties
  Formula: C5H15N2O3PS
  Exact mass: 214.0541
  Mol weight: 214.23

## Comment
  Same as: D13187

## Cross-references
  CAS: 20537-88-6
  PubChem: 9037
  ChEBI: 2636
  J-GLOBAL: J23.675F
